TCEAL2: innate immunity interactions
Curated in InnateDB. Organism: Homo sapiens.

APP interacts with TCEAL2 (physical association). protein array, PMID 21832049